Pathway figure: Insights into the roles of distinct immune cell subsets in HF through SCS
Paper: Immune Cell Dynamics in Cardiac Diseases: Insights From Single‐Cell Sequencing. Weirong Zeng, et al. J Cell Mol Med. 2025 Oct;29(20). PMC12554627, F2
Candidate Homo sapiens genes, from OCR of the figure and alias matching: MRC1, CD163, CCR2, TIMD4, FOXP3, TRPV4, CXCL10, REL, TNF, FOS, MAFK, RELB, OSM, CCL2

Caption: Insights into the roles of distinct immune cell subsets in HF through SCS. (A) Anti‐inflammatory macrophages, identified by specific molecular markers, play a protective role in HF by promoting tissue repair and resolving inflammation, thereby slowing disease progression. (B) CCR2+ macrophage subsets worsen HF by promoting cardiomyocyte apoptosis, producing iNOS, and releasing inflammatory cytokines. (C) DCs, different types of T cells, and CCR2+CD72+ macrophages play a role in the progression of HF through their pro‐inflammatory activities and ability to present antigens. (D) After myocardial ischaemia–reperfusion, pericytes release IL‐34, which activates the inflammatory NF‐κB signalling pathway. This leads to an increase in the expression of inflammatory cytokines and contributes to adverse cardiac remodelling. HF, heart failure; IL‐34, interleukin‐34; IRF1, interferon regulatory factor 1; Osm, oncostatin M; TRPV4, transient receptor potential vanilloid 4
